Relations of Homo sapiens ERC2 in Comparative Toxicogenomics Database, through Pathway Commons
Pathway Commons computed the links between genes from records about chemicals. Many just mean that two genes share a chemical or a treatment in the cited papers.

ERC2 has its expression controlled by NOG [PMID 27188386]; PON1 [PMID 21673326].
ERC2 is affected by 17beta-estradiol [PMID 19619570]; 2,3,7,8-tetrachlorodibenzodioxine [PMID 19619570]; Aflatoxin B2 alpha [PMID 30157460]; Arsenic [PMID 24525453, 25304211, 31135185]; Arsenic Trioxide [PMID 15761015]; CGP 52608 [PMID 28238834]; N(alpha)-methyl-L-tryptophan [PMID 31054353]; Resveratrol [PMID 25311616]; S-(1,2-dichlorovinyl)-L-cysteine [PMID 35811015]; aflatoxin B1 [PMID 19770486, 22100608, 30157460]; arsenite(3-) [PMID 23974009]; benzo[a]pyrene [PMID 21714911, 27901495, 30157460]; benzo[e]pyrene [PMID 30157460]; bisphenol A [PMID 31601247, 33391824]; dorsomorphin [PMID 27188386]; fonofos [PMID 22847954]; iron dichloride [PMID 35984750]; lipopolysaccharide [PMID 35811015]; methapyrilene [PMID 30157460]; paracetamol [PMID 29067470]; parathion [PMID 22847954]; terbufos [PMID 22847954]; trichostatin A [PMID 24935251, 26272509, 26705709, 27188386]; valproic acid [PMID 25979313, 29154799].
ERC2 is in a complex with RORA.